N-formyl-L-glutamate amidohydrolase
KEGG reaction R00525

## Equation
N-Formyl-L-glutamate + H2O <=> Formate + L-Glutamate

## Compounds
H2O (C00001, H2O)
L-Glutamate (C00025, C5H9NO4)
Formate (C00058, CH2O2)
N-Formyl-L-glutamate (C01045, C6H9NO5)

## Substrate-product pairs
L-Glutamate / N-Formyl-L-glutamate (RC00165)
Formate / N-Formyl-L-glutamate (RC00323)

## Pathways
Histidine metabolism (map00340)
Glyoxylate and dicarboxylate metabolism (map00630)
Metabolic pathways (map01100)

## Modules
Histidine degradation, histidine => N-formiminoglutamate => glutamate (M00045)

## Enzymes
N-formylglutamate deformylase (EC 3.5.1.68)

## Orthologs
N-formylglutamate deformylase (hutG, K01458)

## Cross-references
RHEA: 12479
